Relations of Homo sapiens SNORD114-11 in Comparative Toxicogenomics Database, through Pathway Commons

SNORD114-11 is affected by benzo[a]pyrene [PMID 27901495]; methylisothiazolinone [PMID 31629900].